Reaction: 1-18:2(9Z,12Z)-2-lysophosphatidylcholine + (6Z,9Z,12Z)-octadecatrienoyl-CoA = Phosphatidylcholine(18:2(9Z,12Z)/18:3(6Z,9Z,12Z)) + CoA
Not balanced or not checked.
Compounds:
- 1-18:2(9Z,12Z)-2-lysophosphatidylcholine (MNXM1091653; biggM:1agpc182)
- (6Z,9Z,12Z)-octadecatrienoyl-CoA (MNXM1104071; chebi:57363), C39H60N7O17P3S, charge -4, SMILES CCCCC/C=C\C/C=C\C/C=C\CCCCC(=O)SCCNC(=O)CCNC(=O)[C@H](O)C(C)(C)COP(=O)([O-])OP(=O)([O-])OC[C@H]1O[C@@H](N2C=NC3=C2N=CN=C3N)[C@H](O)[C@@H]1OP(=O)([O-])[O-]
- Phosphatidylcholine(18:2(9Z,12Z)/18:3(6Z,9Z,12Z)) (MNXM1093784; biggM:pc182n6183n6)
- CoA (MNXM727276; chebi:57287), C21H32N7O16P3S, charge -4, SMILES CC(C)(COP(=O)([O-])OP(=O)([O-])OC[C@H]1O[C@@H](N2C=NC3=C2N=CN=C3N)[C@H](O)[C@@H]1OP(=O)([O-])[O-])[C@@H](O)C(=O)NCCC(=O)NCCS

The same reaction in each source database:
- BiGG: Coenzyme A + Phosphatidylcholine(18:2(9Z,12Z)/18:3(6Z,9Z,12Z)) = Gamma-linolenoyl-CoA + 1-18:2(9Z,12Z)-2-lysophosphatidylcholine

Names: 2-lysophosphatidylcholine O-acyl transferase (18:2(9Z,12Z)/18:3(6Z,9Z,12Z))

Source identifiers: BiGG LPCAT_LNA_GLNA_sn2_c
MetaNetX MNXR159278
